MEAF6: innate immunity interactions
Curated in InnateDB. Organism: Homo sapiens.

- KAT5 physically interacts with MEAF6 (physical interaction). tandem affinity purification, epithelial cell, cervical cancer cell line, PMID 14966270